MNXR206202: reaction in the MetaNetX namespace

Reaction: 1-Palmitoylglycerophosphoinositol [side 1] = 1-Palmitoylglycerophosphoinositol [side 2]
Mass and charge balanced. Transport between compartments.

The same reaction in each source database:
- VMH PAILPALM_HSSECt: 1-Palmitoylglycerophosphoinositol [cytosol] => 1-Palmitoylglycerophosphoinositol [extracellular]
- VMH PAILPALM_HSt1e: 1-Palmitoylglycerophosphoinositol [extracellular] => 1-Palmitoylglycerophosphoinositol [cytosol]
